SlnM, O-methyltransferase (MITE MITE0000441; uniprot UPI000247F579, genpept AEZ53956.1)

Organism: Streptomyces albus
Cluster: salinomycin (MIBiG BGC0000144)
Cofactors: SAM

Reaction 1: dehydration, other. SlnM, performs an unprecedented function by formation of the Δ18,19 double bond and bis(spiroacetal)
  CC[C@@H](C(=O)O)C1CC[C@H](C)[C@H]([C@@H](C)[C@H](O)[C@H](C)C(=O)[C@H](CC)[C@@H](O)[C@@H](C)C[C@@H](C)C2=CC(O)[C@@H](O)[C@@]3(CC[C@@](C)([C@H]4CC[C@](O)(CC)[C@H](C)O4)O3)O2)O1 => CC[C@@H](C(=O)O)C1CC[C@H](C)[C@H]([C@@H](C)[C@H](O)[C@H](C)C(=O)[C@H](CC)[C@H]2O[C@@]3(C=C[C@@H](O)[C@@]4(CC[C@@](C)([C@H]5CC[C@](O)(CC)[C@H](C)O5)O4)O3)[C@H](C)C[C@@H]2C)O1 (SlnM, a methyltransferase homologue, utilizes SAM as a co‐factor, for the formation of Δ18,19 double bond and bis(spiroacetal) in the last step of salinomycin biosynthesis.)
  reaction SMARTS: [#6:1]-[#6:2]\[#6@@:3](-[#6:33](-[#6@:35](-[#6@@:37](/[#8:53])-[#6@@:38](-[#6@@:40]1\[#8:45]-[#6:44](/[#6@:46](-[#6:49](-[#8:51])=[#8:50])-[#6:47]-[#6:48])-[#6:43]-[#6:42]-[#6@@:41]-1\[#6:52])/[#6:39])\[#6:36])=[#8:34])-[#6@@:4](/[#8:9])-[#6@@:5](\[#6:32])-[#6:6]-[#6@@:7](\[#6:31])-[#6:8]1-[#8:14]-[#6@@:13]2(/[#8:18]-[#6@@:17](-[#6@@:20]3-[#8:25]-[#6@@:24](/[#6:26])-[#6@@:23](\[#8:29])(-[#6:27]-[#6:28])-[#6:22]-[#6:21]\3)(/[#6:19])-[#6:16]-[#6:15]-2)-[#6@:12](\[#8:30])-[#6:11](-[#6:10]=1)-[#8]>>[#6:1]-[#6:2]\[#6@@:3](-[#6:33](-[#6@:35](-[#6@@:37](/[#8:53])-[#6@@:38](-[#6@@:40]1\[#8:45]-[#6:44](/[#6@:46](-[#6:49](-[#8:51])=[#8:50])-[#6:47]-[#6:48])-[#6:43]-[#6:42]-[#6@@:41]-1\[#6:52])/[#6:39])\[#6:36])=[#8:34])-[#6@:4]1/[#8:9]/[#6@:8]2(-[#8:14]-[#6@@:13]3(/[#8:18]-[#6@@:17](-[#6@@:20]4-[#8:25]-[#6@@:24](/[#6:26])-[#6@@:23](\[#8:29])(-[#6:27]-[#6:28])-[#6:22]-[#6:21]\4)(/[#6:19])-[#6:16]-[#6:15]-3)-[#6@:12](\[#8:30])-[#6:11]=[#6:10]-2)-[#6@:7](\[#6:31])-[#6:6]-[#6@@:5]-1\[#6:32]
  evidence: Heterologous expression, In vitro assay, Knock-out studies, Site-directed mutagenesis; doi:10.1002/anie.201503561, doi:10.1128/AEM.06701-11

References: doi:10.1002/anie.201503561, doi:10.1128/AEM.06701-11